Rapoport-Luebering glycolytic shunt

Organism: Homo sapiens
Source: HumanCyc 17.1

Identifier: PWY-6405
Pathway class: Metabolic Regulator Biosynthesis
Evidence: computational, experimental
References: PMID 18413611, 12124254, 14829

Summary:
The Rapoport-Luebering glycolytic shunt, which has been documented in Dictyostelium, birds and mammals, generates and dephosphorylates 2,3-diphospho-D-glycerate (2,3-BPG) [PMID 12124254, 14829]. The enzyme that generates 2,3-BPG is the bifunctional bisphosphoglycerate mutase. The enzyme converts the glycolytic intermediate 3-phospho-D-glyceroyl phosphate (1,3-BPG) to 2,3-BPG, and also acts as a phosphatase, converting 2,3-BPG to 3-phospho-D-glycerate (3-PG), which then reenters the main glycolytic pathway. During the standard glycolysis pathway 1,3-BPG is converted to 3-PG in a single step, generating an ATP molecule, and by directing 1,3-BPG to the Rapoport-Luebering shunt the cell gives up the production of this ATP molecule. However, the purpose of this shunt is the production of 2,3-BPG, which is a key regulator in the cell. First, 2,3-BPG fulfills an essential role in glycolysis by priming the phosphoglycerate mutase reaction that converts 3-PG to 2-phospho-D-glycerate (2-PG) [PMID 8426905]. In addition, 2,3-BPG provides a molecular link between the turnover of phosphorylated inositol derivatives and glycolytic flux, being a regulator of key enzymes such as type I inositol-1,4,5-trisphosphate 5-phosphatase [PMID 6285891] and phosphatidylinositol-3,4,5-trisphosphate 5-phosphatase 1 [PMID 8769125]. Finally, 2,3-BPG is a key regulator of oxygen release from erythrocytes, by preferentially binding to deoxyhemoglobin [PMID 6030262, 5238982]. Recently a new enzyme activity in this pathway has been discovered [PMID 18413611]. 2,3-bisphosphoglycerate 3-phosphatase catalyzes the direct production of 2-PG from 2,3-BPG, bypassing phosphoglycerate mutase. The enzyme that catalyzes this activity, which is encoded by the HS03025 gene, has been previously known as multiple inositol polyphosphate phosphatase 1, and thus 2,3-bisphosphoglycerate 3-phosphatase is a new activity attributed to it. The enzyme from Dictyostelium discoideum has been characterized, and total activity in erythrocytes was equivalent to the level of the phosphatase activity of 2,3-BPG synthase/2-phosphatase [PMID 18413611].

Reactions in order:
1. 1,3-bisphospho-D-glycerate => H+ + 2,3-diphosphoglycerate (EC 5.4.2.4; BISPHOSPHOGLYCERATE-MUTASE-RXN)
   enzyme: bisphosphoglycerate mutase, encoded by BPGM; evidence: experimental, PMID 8440681. Note: There are three isoforms of phosphoglycerate mutase (PGAM) in mammals, bisphosphoglycerate mutase in erythrocytes, phosphoglycerate mutase 2 (type M) in muscle and phosphoglycerate mutase 1 (type B) in all other tissues [PMID 6262916]. Bisphosphoglycerate mutase is a dual functionality enzyme involved in the Rapoport-Luebering glycolytic shunt. It converts the glycolytic intermediate 3-phospho-D-glyceroyl phosphate (1,3-BPG) to 2,3-diphospho-D-glycerate (2,3-BPG), and also acts as a phosphatase, converting 2,3-BPG to 3-phospho-D-glycerate (3-PG), which then re-enters the main glycolytic or gluconeogenic pathway. In humans, BPGM occurs only in erythrocytes and plays a pivotal role in the dissociation of oxygen from hemoglobin via 2,3-DPG. 2,3-BPG regulates hemoglobin oxygen affinity by binding preferentially to deoxyhemoglobin, promoting the release fo oxygen from erythrocytes [PMID 6030262, 5238982]. Attempts to purifiy the enzyme ended with an inactive enzyme due to glycation of Lys158 [PMID 9832630]. A structural model of the human enzyme has been proposed based on the structure of yeast monophosphoglycerate mutase [PMID 1387804].
   enzyme: phosphoglycerate mutase, encoded by PGAM2; evidence: experimental, PMID 2543188. Note: There are three isoforms of phosphoglycerate mutase (PGAM) in mammals, bisphosphoglycerate mutase in erythrocytes, phosphoglycerate mutase 2 (type M) in muscle and phosphoglycerate mutase 1 (type B) in all other tissues [PMID 6262916]. The enzyme is a homodimer that catalyzes the interconversion of 2-phosphoglycerate and 3-phosphoglycerate using 2,3-bisphosphoglycerate as a cofactor [PMID 8447317]. It can also catalyze EC 5.4.2.4 and EC 3.1.3.13 to a lesser extent. The expression of PGAM is developmentally regulated. Fetal skeletal muscle has almost entirely the PGAM-B isoform which transitions to the PGAM-M isoform during the 3rd month of gestation [PMID 8447317]. Patients with genetic defects involving the muscle specific PGAM enzyme have a deficiency of PGAM activity in muscle resulting in cramps, muscle necrosis and myoglobinuria post-exercise [PMID 8447317]. The disorder is inherited in an autosomal recessive fashion [PMID 6308514].
   enzyme: phosphoglycerate mutase, encoded by PGAM1; evidence: experimental, PMID 2543188. Note: There are three isoforms of phosphoglycerate mutase (PGAM) in mammals, bisphosphoglycerate mutase in erythrocytes, phosphoglycerate mutase 2 (type M) in muscle and phosphoglycerate mutase 1 (type B) in all other tissues [PMID 6262916]. The enzyme is a homodimer that catalyzes the interconversion of 2-phosphoglycerate and 3-phosphoglycerate using 2,3-bisphosphoglycerate [PMID 8447317]. It can also catalyze EC 5.4.2.4 and EC 3.1.3.13 to a lesser extent. The expression of PGAM is developmentally regulated. Fetal skeletal muscle has almost entirely the PGAM-B isoform which transitions to the PGAM-M isoform during the 3rd month of gestation [PMID 8447317]. PGAM1 is activated by an intrinsic phosphatase that converts 2,3-bisphosphoglycerate to 2-PGA, phosphorylating histidine in the active site histidine [PMID 2543188]. The phosphohistidine is required to carryout the mutase reaction, converting 3-PGA to 2-PGA in glycolysis. PGAM1 may catalyze a rate-determining step in glycolysis in some tissue like tumor cells, heart and leukocytes [PMID 22157007]. Inhibition of PGAM1 is lethal to cancer cells [PMID 16200062]. Glycolysis can be regulated by sirtuin mediated deacetylation of PGAM1 [PMID 22157007]. There are several members of the PGAM-B gene family in humans that are processed genes. Evolutionary analysis indicates that the PGAM-B gene is the progenitor of the PGAM-M gene [PMID 2846553].
   enzyme: Bisphosphoglycerate mutase, encoded by BPGM
2. H2O + 2,3-diphosphoglycerate => 2-phospho-D-glycerate + phosphate (EC 3.1.3.80; RXN-11102)
   enzyme: 2,3-bisphosphoglycerate 3-phosphatase, encoded by MINPP1; located in endoplasmic reticulum; evidence: experimental, PMID 18413611. Note: Recombinant human enzyme was expressed with a C-terminal myc-poly(His) epitope tag and purified by using Ni-Sepharose [PMID 18413611]. The protein migrated in a gel with an apparent size of 70 kDa rather than the predicted 54 kDa due to glycosylation. After treatment with endoglycosidase the protein migrated with an apparent size of 55 kDa. The purified enzyme demonstrated the abillity to dephosphorylate 2,3-diphospho-D-glycerate. Deglycosylation had only a small (<10%) effect on activity. Multiple inositol polyphosphate phosphatase 1 removes phosphate groups from a variety of inositol polyphosphates that contain a minimum of four phosphates. It is the only enzyme known to hydrolyze the abundant metabolites phytate and inositol-pentakisphosphate. The enzyme from rat was shown to catabolize inositol hexakisphosphate without specificity towards a particular phosphate group. D-myo-inositol 1,3,4,5,6-pentakisphosphate was hydrolized to D-myo-inositol (1,4,5,6)-tetrakisphosphate, which was further dephosphorylated to D-myo-inositol (1,4,5)-trisphosphate [PMID 9359836]. The enzyme belongs to the histidine acid phosphatase family [PMID 9923613]. The human HS03025 gene was amplified from a cDNA library and characterized [PMID 10087200]. Recombinant, His-tagged enzyme was expressed in E. coli without its ER-targeting domain and purified [PMID 9923613]. The gene is highly expressed in growth plate chondrocytes transiting from proliferation to hypertrophy, indicating a potential role for the inositol polyphosphates in chondrocyte differentiation [PMID 9923613, 8660956, 9472008]. The HS03025 gene is located in chromosomal region 10q23.3, less than 1 Mb from the HS10404 gene, which encodes an enzyme with some functional overlap [PMID 10087200, 11297621]. More recently, the enzyme was shown to also catalyze the dephosphorylation of 2,3-diphospho-D-glycerate to 2-phospho-D-glycerate [PMID 18413611]. 2,3-diphospho-D-glycerate is an important regulator of oxygen release from erythrocytes (see Rapoport-Luebering glycolytic shunt).
3. H2O + 2,3-diphosphoglycerate => 3-phospho-D-glycerate + phosphate (EC 3.1.3.13; BISPHOSPHOGLYCERATE-PHOSPHATASE-RXN)
   enzyme: phosphoglycerate mutase, encoded by PGAM2; evidence: experimental, PMID 2543188. Note: There are three isoforms of phosphoglycerate mutase (PGAM) in mammals, bisphosphoglycerate mutase in erythrocytes, phosphoglycerate mutase 2 (type M) in muscle and phosphoglycerate mutase 1 (type B) in all other tissues [PMID 6262916]. The enzyme is a homodimer that catalyzes the interconversion of 2-phosphoglycerate and 3-phosphoglycerate using 2,3-bisphosphoglycerate as a cofactor [PMID 8447317]. It can also catalyze EC 5.4.2.4 and EC 3.1.3.13 to a lesser extent. The expression of PGAM is developmentally regulated. Fetal skeletal muscle has almost entirely the PGAM-B isoform which transitions to the PGAM-M isoform during the 3rd month of gestation [PMID 8447317]. Patients with genetic defects involving the muscle specific PGAM enzyme have a deficiency of PGAM activity in muscle resulting in cramps, muscle necrosis and myoglobinuria post-exercise [PMID 8447317]. The disorder is inherited in an autosomal recessive fashion [PMID 6308514].
   enzyme: bisphosphoglycerate 2-phosphatase, encoded by BPGM; evidence: experimental, PMID 8440681. Note: There are three isoforms of phosphoglycerate mutase (PGAM) in mammals, bisphosphoglycerate mutase in erythrocytes, phosphoglycerate mutase 2 (type M) in muscle and phosphoglycerate mutase 1 (type B) in all other tissues [PMID 6262916]. Bisphosphoglycerate mutase is a dual functionality enzyme involved in the Rapoport-Luebering glycolytic shunt. It converts the glycolytic intermediate 3-phospho-D-glyceroyl phosphate (1,3-BPG) to 2,3-diphospho-D-glycerate (2,3-BPG), and also acts as a phosphatase, converting 2,3-BPG to 3-phospho-D-glycerate (3-PG), which then re-enters the main glycolytic or gluconeogenic pathway. In humans, BPGM occurs only in erythrocytes and plays a pivotal role in the dissociation of oxygen from hemoglobin via 2,3-DPG. 2,3-BPG regulates hemoglobin oxygen affinity by binding preferentially to deoxyhemoglobin, promoting the release fo oxygen from erythrocytes [PMID 6030262, 5238982]. Attempts to purifiy the enzyme ended with an inactive enzyme due to glycation of Lys158 [PMID 9832630]. A structural model of the human enzyme has been proposed based on the structure of yeast monophosphoglycerate mutase [PMID 1387804].
   enzyme: phosphoglycerate mutase, encoded by PGAM1; evidence: experimental, PMID 2543188. Note: There are three isoforms of phosphoglycerate mutase (PGAM) in mammals, bisphosphoglycerate mutase in erythrocytes, phosphoglycerate mutase 2 (type M) in muscle and phosphoglycerate mutase 1 (type B) in all other tissues [PMID 6262916]. The enzyme is a homodimer that catalyzes the interconversion of 2-phosphoglycerate and 3-phosphoglycerate using 2,3-bisphosphoglycerate [PMID 8447317]. It can also catalyze EC 5.4.2.4 and EC 3.1.3.13 to a lesser extent. The expression of PGAM is developmentally regulated. Fetal skeletal muscle has almost entirely the PGAM-B isoform which transitions to the PGAM-M isoform during the 3rd month of gestation [PMID 8447317]. PGAM1 is activated by an intrinsic phosphatase that converts 2,3-bisphosphoglycerate to 2-PGA, phosphorylating histidine in the active site histidine [PMID 2543188]. The phosphohistidine is required to carryout the mutase reaction, converting 3-PGA to 2-PGA in glycolysis. PGAM1 may catalyze a rate-determining step in glycolysis in some tissue like tumor cells, heart and leukocytes [PMID 22157007]. Inhibition of PGAM1 is lethal to cancer cells [PMID 16200062]. Glycolysis can be regulated by sirtuin mediated deacetylation of PGAM1 [PMID 22157007]. There are several members of the PGAM-B gene family in humans that are processed genes. Evolutionary analysis indicates that the PGAM-B gene is the progenitor of the PGAM-M gene [PMID 2846553].
   enzyme: Bisphosphoglycerate mutase, encoded by BPGM
   follows step 1

Genes (4): BPGM, PGAM2, PGAM1, MINPP1
